TAF6L (TAF6-like RNA polymerase II, p300/CBP-associated factor (PCAF)-associated factor, 65kDa)
Signalling relations curated in SPIKE. Organism: Homo sapiens.

Member of: PCAF (complex); TFTC (complex); STAGA (complex)
Upstream: ATM regulates (effect not stated) TAF6L by phosphorylation [Matsuoka 2007, PMID 17525332]
Interacts with: TAF9 (IP) [PMID 9674425, 16713569]; STX11 (IP) [PMID 16189514, 16713569]